PLA2G2E, phospholipase A2, group IIE (Macaca mulatta)
=====================================================

Lipid-related gene in the LIPID MAPS Proteome Database (LMP014594). Gene ID 704299. UniProt F7FSK4.

Alternate names: phospholipase A2, group IIE;
Map Location: chromosome:1
Catalytic Activity: Phosphatidylcholine + H(2)O = 1- acylglycerophosphocholine + a carboxylate.
Cofactor: Note=Binds 1 calcium ion per subunit. ;
Similarity: Belongs to the phospholipase A2 family.
Subcellular Location: Secreted
KEGG pathways: alpha-Linolenic acid metabolism; Arachidonic acid metabolism; Ether lipid metabolism; Fat digestion and absorption; Glycerophospholipid metabolism; Linoleic acid metabolism; Metabolic pathways; Pancreatic secretion; Ras signaling pathway; Vascular smooth muscle contraction
GO function: calcium ion binding (IEA); phospholipase A2 activity (IEA)
GO process: lipid catabolic process (IEA); phospholipid metabolic process (IEA)
GO component: extracellular region (IEA)
Domains: Phospholipase A2; Phospholipase A2 domain; Phospholipase A2, active site